MNXR192889: reaction in the MetaNetX namespace

Reaction: myristoyl-D-asparaginyl-butan-2-aminyl-malonyl-1-aminocyclopropane-1-carboxyl-acetyl-aminomethyl-1,3-thiazole-4-carboxy-2-(aminomethyl)-1,3-thiazole-4-carboxyl-[ClbK polyketide synthase] + a holo [ClbK polyketide synthase] + 2 H(+) + NADPH + H2O = myristoyl-D-asparaginyl-butan-2-aminyl-malonyl-1-aminocyclopropane-1-carboxyl-acetyl-aminomethyl-1,3-thiazole-4-carboxy-glycyl-[ClbK polyketide synthase] + L-cysteinyl-[ClbK polyketide synthase] + NADP(+)
Mass and charge balanced.
Compounds:
- myristoyl-D-asparaginyl-butan-2-aminyl-malonyl-1-aminocyclopropane-1-carboxyl-acetyl-aminomethyl-1,3-thiazole-4-carboxy-2-(aminomethyl)-1,3-thiazole-4-carboxyl-[ClbK polyketide synthase] (MNXM1134032; metacycM:C14-N-but-mal-Cyclo-Ac-G-C-G-C-ClbK-PKS), C55H83N11O17PS3*2, charge -1, SMILES [*]N[C@@H](COP(=O)([O-])OCC(C)(C)[C@@H](O)C(=O)NCCC(=O)NCCSC(=O)C1=CSC([C@H](N)C(=O)C2=CSC(CNC(=O)CC(=O)C3(NC(=O)CC(=O)CC[C@H](C)NC(=O)[C@@H](CC(N)=O)NC(=O)CCCCCCCCCCCCC)CC3)=N2)=N1)C([*])=O
- a holo [ClbK polyketide synthase] (MNXM1134228; metacycM:ClbK-PKS), C14H25N3O8PS*2, charge -1, SMILES [*]N[C@@H](COP(=O)([O-])OCC(C)(C)[C@@H](O)C(=O)NCCC(=O)NCCS)C([*])=O
- H(+) (MNXM1; mnx:PROTON), H, charge 1, SMILES [H+]
- NADPH (MNXM738702; chebi:57783), C21H26N7O17P3, charge -4, SMILES NC(=O)C1=CN([C@@H]2O[C@H](COP(=O)([O-])OP(=O)([O-])OC[C@H]3O[C@@H](N4C=NC5=C4N=CN=C5N)[C@H](OP(=O)([O-])[O-])[C@@H]3O)[C@@H](O)[C@H]2O)C=CC1
- H2O (WATER; mnx:WATER), H2O, charge 0, SMILES [H]O[H]
- myristoyl-D-asparaginyl-butan-2-aminyl-malonyl-1-aminocyclopropane-1-carboxyl-acetyl-aminomethyl-1,3-thiazole-4-carboxy-glycyl-[ClbK polyketide synthase] (MNXM1134033; metacycM:C14-N-but-mal-Cyclo-Ac-G-C-G-ClbK-PKS), C52H82N10O17PS2*2, charge -1, SMILES [*]N[C@@H](COP(=O)([O-])OCC(C)(C)[C@@H](O)C(=O)NCCC(=O)NCCSC(=O)[C@H](N)C(=O)C1=CSC(CNC(=O)CC(=O)C2(NC(=O)CC(=O)CC[C@H](C)NC(=O)[C@@H](CC(N)=O)NC(=O)CCCCCCCCCCCCC)CC2)=N1)C([*])=O
- L-cysteinyl-[ClbK polyketide synthase] (MNXM1134259; metacycM:Cys-ClbK-PKS), C17H31N4O9PS2*2, charge 0, SMILES [*]N[C@@H](COP(=O)([O-])OCC(C)(C)[C@@H](O)C(=O)NCCC(=O)NCCSC(=O)[C@@H]([NH3+])CS)C([*])=O
- NADP(+) (MNXM5; chebi:58349), C21H25N7O17P3, charge -3, SMILES NC(=O)C1=CC=C[N+]([C@@H]2O[C@H](COP(=O)([O-])OP(=O)([O-])OC[C@H]3O[C@@H](N4C=NC5=C4N=CN=C5N)[C@H](OP(=O)([O-])[O-])[C@@H]3O)[C@@H](O)[C@H]2O)=C1

The same reaction in each source database:
- MetaCyc RXN-21128: myristoyl-D-asparaginyl-butan-2-aminyl-malonyl-1-aminocyclopropane-1-carboxyl-acetyl-aminomethyl-1,3-thiazole-4-carboxy-glycyl-[ClbK polyketide synthase] + L-cysteinyl-[ClbK polyketide synthase] + NADP+ => myristoyl-D-asparaginyl-butan-2-aminyl-malonyl-1-aminocyclopropane-1-carboxyl-acetyl-aminomethyl-1,3-thiazole-4-carboxy-2-(aminomethyl)-1,3-thiazole-4-carboxyl-[ClbK polyketide synthase] + a holo [ClbK polyketide synthase] + H2O + NADPH + 2 H+
